WDFY1, a new player in the TLR-TRIF pathwayTLR3-stimulated signaling is fully dependent on TRIF, and TLR4 stimulates two signaling pathways, one of which is dependent on TRIF
Catching the adaptor—WDFY1, a new player in the TLR–TRIF pathway. Ramya Nandakumar, et al. EMBO Rep. 2015 Apr;16(4):397-398. PMC4388604, F1

WDFY1, a new player in the TLR-TRIF pathwayTLR3-stimulated signaling is fully dependent on TRIF, and TLR4 stimulates two signaling pathways, one of which is dependent on TRIF. In both cases, TRIF-dependent signaling occurs from an endosomal platform. WDFY1 is present on the membrane of early endosomes and interacts with TLR3 and TLR4 upon ligand engagement. This stimulates TRIF recruitment and initiates signal transduction, ultimately leading to the induction of gene expression. The recruitment of WDFY1 to TLR3 occurs through interaction with the TIR domain and is dependent on the presence of specific tyrosine phosphorylations.

Automatic matches of the figure's words to Homo sapiens gene names (unchecked): TLR4, TLR3, WDFY1
